regulation of cholangiocyte apoptosis and bile duct homeostasis enabled by abcc12 (D.rerio)
GO-CAM causal activity model. Organism: Danio rerio.

Activities:
1. activity of abcc12 [mutant phenotype: PMID 33771553]
   is causally upstream of or within regulation of cholangiocyte apoptotic process [mutant phenotype: PMID 33771553]

Gene products: abcc12